Pathway: adenosylcobalamin biosynthesis
Organism: Escherichia coli O157:H7

Class: Cofactor biosynthesis

Sub-pathway: adenosylcobalamin from cob(II)yrinate a,c-diamide
Step 5 of 7: Bifunctional adenosylcobalamin biosynthesis protein CobU, gene cobU (Z3153), UniProt P0AE77, EC 2.7.1.156, 2.7.7.62
  adenosylcob(III)inamide + GTP = adenosylcob(III)inamide phosphate + GDP + H(+) [RHEA:15765]
  adenosylcob(III)inamide + ATP = adenosylcob(III)inamide phosphate + ADP + H(+) [RHEA:15769]
  adenosylcob(III)inamide phosphate + GTP + H(+) = adenosylcob(III)inamide-GDP + diphosphate [RHEA:22712]
  Function: Catalyzes ATP-dependent phosphorylation of adenosylcobinamide and addition of GMP to adenosylcobinamide phosphate.
Step 6 of 7: Bifunctional adenosylcobalamin biosynthesis protein CobU, gene cobU (Z3153), UniProt P0AE77, EC 2.7.1.156, 2.7.7.62
  adenosylcob(III)inamide + GTP = adenosylcob(III)inamide phosphate + GDP + H(+) [RHEA:15765]
  adenosylcob(III)inamide + ATP = adenosylcob(III)inamide phosphate + ADP + H(+) [RHEA:15769]
  adenosylcob(III)inamide phosphate + GTP + H(+) = adenosylcob(III)inamide-GDP + diphosphate [RHEA:22712]
  Function: Catalyzes ATP-dependent phosphorylation of adenosylcobinamide and addition of GMP to adenosylcobinamide phosphate.
Step 7 of 7: Adenosylcobinamide-GDP ribazoletransferase, gene cobS (Z3152), UniProt Q8X8U9, EC 2.7.8.26
  alpha-ribazole + adenosylcob(III)inamide-GDP = adenosylcob(III)alamin + GMP + H(+) [RHEA:16049]
  alpha-ribazole 5'-phosphate + adenosylcob(III)inamide-GDP = adenosylcob(III)alamin 5'-phosphate + GMP + H(+) [RHEA:23560]
  Cofactors: Mg(2+)
  Location: Cell inner membrane; Multi-pass membrane protein
  Evidence for the pathway: by sequence model

Sub-pathway: precorrin-2 from uroporphyrinogen III
Step 1 of 1: Siroheme synthase, gene cysG (Z4729), UniProt P0AEA9, EC 2.1.1.107, 1.3.1.76, 4.99.1.4
  uroporphyrinogen III + 2 S-adenosyl-L-methionine = precorrin-2 + 2 S-adenosyl-L-homocysteine + H(+) [RHEA:32459]
  precorrin-2 + NAD(+) = sirohydrochlorin + NADH + 2 H(+) [RHEA:15613]
  siroheme + 2 H(+) = sirohydrochlorin + Fe(2+) [RHEA:24360]
  Evidence for the pathway: by sequence model

Sub-pathway: sirohydrochlorin from precorrin-2
Step 1 of 1: Siroheme synthase, gene cysG (Z4729), UniProt P0AEA9, EC 2.1.1.107, 1.3.1.76, 4.99.1.4
  uroporphyrinogen III + 2 S-adenosyl-L-methionine = precorrin-2 + 2 S-adenosyl-L-homocysteine + H(+) [RHEA:32459]
  precorrin-2 + NAD(+) = sirohydrochlorin + NADH + 2 H(+) [RHEA:15613]
  siroheme + 2 H(+) = sirohydrochlorin + Fe(2+) [RHEA:24360]
  Function: Multifunctional enzyme that catalyzes the SAM-dependent methylations of uroporphyrinogen III at position C-2 and C-7 to form precorrin-2 via precorrin-1. Then it catalyzes the NAD-dependent ring dehydrogenation of precorrin-2 to yield sirohydrochlorin. Finally, it catalyzes the ferrochelation of sirohydrochlorin to yield siroheme.
  Evidence for the pathway: by sequence model
